Identification of Key Processes Underlying Cancer Phenotypes Using Biologic Pathway Analysis
Identification of Key Processes Underlying Cancer Phenotypes Using Biologic Pathway Analysis. Sol Efroni, et al. PLoS One. 2007;2(5):e425. PMC1855990, F5

The joined pathways color shared nodes.

Candidate Homo sapiens genes, from OCR of the figure and alias matching: PPP3R2, PPP3CB, NTRK1, PPP3R1, PPP3CC, PPP3CA
